Cefaloglycin (JAN)
KEGG drug D01949
Also called: Cephaloglycin anhdyous

Properties:
  Formula: C18H19N3O6S
  Exact mass: 405.0995
  Mol weight: 405.425

Efficacy:
  Antibacterial

Targets:
  penicillin binding protein

Pathways of the targets:
  Peptidoglycan biosynthesis (ko00550)

Class:
  Antibacterial
  DG01710  beta-Lactam antibiotic
  DG01714  Cephalosporin skeleton group
  DG01488  Cephem

Classification:
  Drug groups > Antibacterial > DG01710  beta-Lactam antibiotic > DG01714  Cephalosporin skeleton group > DG01488  Cephem > DG01205  Cefaloglycin
  Antimicrobials > Antibacterials > Cell wall biosynthesis inhibitor, beta-lactam > Other cephalosporin

Comment:
  Semisynthetic cephalosporin: narrow spectrum cephalosporin
  Same as: C13440
  Chemical structure group: DG01205

Cross-references:
  CAS: 3577-01-3
  PubChem: 7849011
  ChEBI: 34613
  LigandBox: D01949
  NIKKAJI: J3.406A
